Possible Homo sapiens genes, matched automatically to the figure's text: EIF2AK4, EIF2A, ATF4, SQSTM1, MAP1LC3B, ATG7, ATG3, BECN1

Caption: Proposed model for the involvement of the EIF2AK4-EIF2A-ATF4 pathway in autophagy response to AIEC infection in intestinal epithelial cells. Upon AIEC infection, the EIF2AK4-EIF2A-ATF4 signaling pathway is activated in host cells, inducing transcription of several autophagy genes including SQSTM1, MAP1LC3B, BECN1, ATG3 and ATG7 and thereby a functional autophagic response. This serves as a host defense mechanism to eliminate intracellular AIEC and to inhibit AIEC-induced intestinal inflammation.
Paper: Activation of the EIF2AK4-EIF2A/eIF2α-ATF4 pathway triggers autophagy response to Crohn disease-associated adherent-invasive Escherichia coli infection. Alexis Bretin, et al. Autophagy. 2016 May;12(5):770-783. PMC4854551, F8
Pathway figure: Proposed model for the involvement of the EIF2AK4-EIF2A-ATF4 pathway in autophagy response to AIEC infection in intestinal epithelial cells
